Pathway: adenosylcobalamin biosynthesis
Organism: Pseudomonas fluorescens (strain ATCC BAA-477 / NRRL B-23932 / Pf-5)

Class: Cofactor biosynthesis

Member: Cobyric acid synthase, gene cobQ (PFL_4426), UniProt Q4K8B9
  Function: Catalyzes amidations at positions B, D, E, and G on adenosylcobyrinic A,C-diamide. NH(2) groups are provided by glutamine, and one molecule of ATP is hydrogenolyzed for each amidation.
  Evidence for the pathway: by sequence model

Sub-pathway: precorrin-2 from uroporphyrinogen III
Step 1 of 1: Siroheme synthase, gene cysG (PFL_3875), UniProt Q4K9V8, EC 2.1.1.107, 1.3.1.76, 4.99.1.4
  uroporphyrinogen III + 2 S-adenosyl-L-methionine = precorrin-2 + 2 S-adenosyl-L-homocysteine + H(+) [RHEA:32459]
  precorrin-2 + NAD(+) = sirohydrochlorin + NADH + 2 H(+) [RHEA:15613]
  siroheme + 2 H(+) = sirohydrochlorin + Fe(2+) [RHEA:24360]
  Evidence for the pathway: by sequence model

Sub-pathway: sirohydrochlorin from precorrin-2
Step 1 of 1: Siroheme synthase, gene cysG (PFL_3875), UniProt Q4K9V8, EC 2.1.1.107, 1.3.1.76, 4.99.1.4
  uroporphyrinogen III + 2 S-adenosyl-L-methionine = precorrin-2 + 2 S-adenosyl-L-homocysteine + H(+) [RHEA:32459]
  precorrin-2 + NAD(+) = sirohydrochlorin + NADH + 2 H(+) [RHEA:15613]
  siroheme + 2 H(+) = sirohydrochlorin + Fe(2+) [RHEA:24360]
  Function: Multifunctional enzyme that catalyzes the SAM-dependent methylations of uroporphyrinogen III at position C-2 and C-7 to form precorrin-2 via precorrin-1. Then it catalyzes the NAD-dependent ring dehydrogenation of precorrin-2 to yield sirohydrochlorin. Finally, it catalyzes the ferrochelation of sirohydrochlorin to yield siroheme.
  Evidence for the pathway: by sequence model

Sub-pathway: cob(II)yrinate a,c-diamide from sirohydrochlorin (anaerobic route)
Step 6 of 10: Cobalt-precorrin-5B C(1)-methyltransferase, gene cbiD (PFL_0655), UniProt Q4KIY6, EC 2.1.1.195
  Co-precorrin-5B + S-adenosyl-L-methionine = Co-precorrin-6A + S-adenosyl-L-homocysteine [RHEA:26285]
  Function: Catalyzes the methylation of C-1 in cobalt-precorrin-5B to form cobalt-precorrin-6A.
  Evidence for the pathway: by sequence model

Sub-pathway: adenosylcobalamin from cob(II)yrinate a,c-diamide
Step 7 of 7: Adenosylcobinamide-GDP ribazoletransferase, gene cobS (PFL_4422), UniProt Q4K8C3, EC 2.7.8.26
  alpha-ribazole + adenosylcob(III)inamide-GDP = adenosylcob(III)alamin + GMP + H(+) [RHEA:16049]
  alpha-ribazole 5'-phosphate + adenosylcob(III)inamide-GDP = adenosylcob(III)alamin 5'-phosphate + GMP + H(+) [RHEA:23560]
  Cofactors: Mg(2+)
  Location: Cell inner membrane; Multi-pass membrane protein
  Evidence for the pathway: by sequence model
